Phenylpropanoid biosynthesis in Populus deltoides (Eastern poplar) (Eastern cottonwood)

Class: Aromatic compound metabolism

Member: Probable cinnamyl alcohol dehydrogenase, UniProt P31657, EC 1.1.1.195
  (E)-cinnamaldehyde + NADPH + H(+) => (E)-cinnamyl alcohol + NADP(+) [RHEA:10392]
  (E)-coniferaldehyde + NADPH + H(+) => (E)-coniferol + NADP(+) [RHEA:22444]
  (E)-sinapaldehyde + NADPH + H(+) => (E)-sinapyl alcohol + NADP(+) [RHEA:45704]
  (E)-4-coumaraldehyde + NADPH + H(+) => (E)-4-coumaroyl alcohol + NADP(+) [RHEA:45724]
  (E)-caffeyl aldehyde + NADPH + H(+) => (E)-caffeyl alcohol + NADP(+) [RHEA:45728]
  Cofactors: Zn(2+)
  Function: Involved in lignin biosynthesis. Catalyzes the final step specific for the production of lignin monomers. Catalyzes the NADPH-dependent reduction of coniferaldehyde, 5-hydroxyconiferaldehyde, sinapaldehyde, 4-coumaraldehyde and caffeyl aldehyde to their respective alcohols.
  Evidence for the pathway: by similarity
